Pathway figure: Apoptosis and Necroptosis
Paper: Microglia programmed cell death in neurodegenerative diseases and CNS injury. Ling Cai, et al. Apoptosis. 2024 Dec 10;30(1-2). PMC11799081, F1
Automatic matches of the figure's words to Homo sapiens gene names (unchecked): GSDMD, RIPK1, FADD

Caption: Mechanisms of Apoptosis and Necroptosis. Apoptosis can be triggered by two main pathways: the extrinsic or death receptor pathway and the intrinsic or mitochondrial pathway. The extrinsic pathway is initiated by external signals activating TNF receptors, which then stimulate caspases such as caspase-8 and caspase-10, leading to cell death. The intrinsic pathway, regulated by BCL-2 family proteins, involves mitochondrial permeability changes that release cytochrome C, forming an apoptosome that activates caspase-9. Both pathways converge to activate executioner caspases, leading to the cellular dismantling characteristic of apoptosis. Necroptosis generally commences with the activation of TNFR1 and its associated ligand, leading to a cascade of events involving RIPK1 and RIPK3, and culminating in the phosphorylation and activation of the MLKL pseudokinase. This activation results in MLKL translocating to the cell membrane, causing it to rupture and release pro-inflammatory mediators. There is an interconnection between these two types of programmed cell death
